MRPL35 (SGD:S000002730)
GO-CAM causal activity model. Organism: Saccharomyces cerevisiae S288C.

Annotated activities:
- MRPL35 has structural constituent of ribosome [direct assay: PMID 9151978]
Other statements:
- MRPL35 (located in mitochondrion) [high throughput direct assay: PMID 24769239]
- MRPL35 (part of mitochondrial large ribosomal subunit) [direct assay: PMID 9151978]